# CHEBI:166824
Organism: Homo sapiens

Complexes listed under this subunit:
- Class II MHC:Antigen: CHEBI:166824, CHEBI:53000, P01912, HLA-DOA [SIGNOR]
- Class II MHC:Antigen: CHEBI:166824, CHEBI:53000, P01912, HLA-DMA [SIGNOR]
- Class II MHC:Antigen: CHEBI:166824, CHEBI:53000, HLA-DMA, HLA-DMB [SIGNOR]
- Class II MHC:Antigen: CHEBI:166824, CHEBI:53000, HLA-DQA1, P01912 [SIGNOR]
- Class II MHC:Antigen: CHEBI:166824, CHEBI:53000, HLA-DOA, HLA-DMB [SIGNOR]
- Class II MHC:Antigen: CHEBI:166824, CHEBI:53000, P01912, HLA-DPA1 [SIGNOR]
- Class II MHC:Antigen: CHEBI:166824, CHEBI:53000, HLA-DOA, HLA-DOB [SIGNOR]
- Class II MHC:Antigen: CHEBI:166824, CHEBI:53000, HLA-DOB, HLA-DMA [SIGNOR]
- Class II MHC:Antigen: CHEBI:166824, CHEBI:53000, HLA-DQA2, P01912 [SIGNOR]
- Class II MHC:Antigen: CHEBI:166824, CHEBI:53000, HLA-DRB4, HLA-DMA [SIGNOR]
- Class II MHC:Antigen: CHEBI:166824, CHEBI:53000, HLA-DMA, HLA-DRB5 [SIGNOR]
- Class II MHC:Antigen: CHEBI:166824, CHEBI:53000, HLA-DOB, HLA-DPA1 [SIGNOR]
- Class II MHC:Antigen: CHEBI:166824, CHEBI:53000, HLA-DOA, HLA-DRB3 [SIGNOR]
- Class II MHC:Antigen: CHEBI:166824, CHEBI:53000, HLA-DQB2, HLA-DMA [SIGNOR]
- Class II MHC:Antigen: CHEBI:166824, CHEBI:53000, HLA-DPB1, HLA-DOA [SIGNOR]
- Class II MHC:Antigen: CHEBI:166824, CHEBI:53000, HLA-DPA1, HLA-DMB [SIGNOR]
- Class II MHC:Antigen: CHEBI:166824, CHEBI:53000, HLA-DRB1, HLA-DMA [SIGNOR]
- Class II MHC:Antigen: CHEBI:166824, CHEBI:53000, HLA-DQB2, HLA-DOA [SIGNOR]
- Class II MHC:Antigen: CHEBI:166824, CHEBI:53000, HLA-DQB1, HLA-DMA [SIGNOR]
- Class II MHC:Antigen: CHEBI:166824, CHEBI:53000, HLA-DQA2, HLA-DMB [SIGNOR]
- Class II MHC:Antigen: CHEBI:166824, CHEBI:53000, HLA-DRB1, HLA-DOA [SIGNOR]
- Class II MHC:Antigen: CHEBI:166824, CHEBI:53000, HLA-DQA1, HLA-DOB [SIGNOR]
- Class II MHC:Antigen: CHEBI:166824, CHEBI:53000, HLA-DQA1, HLA-DMB [SIGNOR]
- Class II MHC:Antigen: CHEBI:166824, CHEBI:53000, HLA-DQA2, HLA-DOB [SIGNOR]
- Class II MHC:Antigen: CHEBI:166824, CHEBI:53000, HLA-DOA, HLA-DRB4 [SIGNOR]
- Class II MHC:Antigen: CHEBI:166824, CHEBI:53000, HLA-DPB1, HLA-DMA [SIGNOR]
- Class II MHC:Antigen: CHEBI:166824, CHEBI:53000, HLA-DQB1, HLA-DOA [SIGNOR]
- Class II MHC:Antigen: CHEBI:166824, CHEBI:53000, HLA-DOA, HLA-DRB5 [SIGNOR]
- Class II MHC:Antigen: CHEBI:166824, CHEBI:53000, HLA-DMA, HLA-DRB3 [SIGNOR]
- Class II MHC:Antigen: CHEBI:166824, CHEBI:53000, HLA-DQB1, HLA-DPA1 [SIGNOR]
- Class II MHC:Antigen: CHEBI:166824, CHEBI:53000, HLA-DQA1, HLA-DRB1 [SIGNOR]
- Class II MHC:Antigen: CHEBI:166824, CHEBI:53000, HLA-DQA1, HLA-DQB1 [SIGNOR]
- Class II MHC:Antigen: CHEBI:166824, CHEBI:53000, HLA-DQA1, HLA-DRB5 [SIGNOR]
- Class II MHC:Antigen: CHEBI:166824, CHEBI:53000, HLA-DQA2, HLA-DQB1 [SIGNOR]
- Class II MHC:Antigen: CHEBI:166824, CHEBI:53000, HLA-DPA1, HLA-DRB5 [SIGNOR]
- Class II MHC:Antigen: CHEBI:166824, CHEBI:53000, HLA-DQA2, HLA-DPB1 [SIGNOR]
- Class II MHC:Antigen: CHEBI:166824, CHEBI:53000, HLA-DPB1, HLA-DPA1 [SIGNOR]
- Class II MHC:Antigen: CHEBI:166824, CHEBI:53000, HLA-DQA2, HLA-DQB2 [SIGNOR]
- Class II MHC:Antigen: CHEBI:166824, CHEBI:53000, HLA-DQA2, HLA-DRB1 [SIGNOR]
- Class II MHC:Antigen: CHEBI:166824, CHEBI:53000, HLA-DQA2, HLA-DRB4 [SIGNOR]
- Class II MHC:Antigen: CHEBI:166824, CHEBI:53000, HLA-DQA1, HLA-DRB4 [SIGNOR]
- Class II MHC:Antigen: CHEBI:166824, CHEBI:53000, HLA-DQA1, HLA-DRB3 [SIGNOR]
- Class II MHC:Antigen: CHEBI:166824, CHEBI:53000, HLA-DQA1, HLA-DPB1 [SIGNOR]
- Class II MHC:Antigen: CHEBI:166824, CHEBI:53000, HLA-DQA1, HLA-DQB2 [SIGNOR]
- Class II MHC:Antigen: CHEBI:166824, CHEBI:53000, HLA-DQA2, HLA-DRB5 [SIGNOR]
- Class II MHC:Antigen: CHEBI:166824, CHEBI:53000, HLA-DQB2, HLA-DPA1 [SIGNOR]
- Class II MHC:Antigen: CHEBI:166824, CHEBI:53000, HLA-DRB4, HLA-DPA1 [SIGNOR]
- Class II MHC:Antigen: CHEBI:166824, CHEBI:53000, HLA-DRB1, HLA-DPA1 [SIGNOR]
- Class II MHC:Antigen: CHEBI:166824, CHEBI:53000, HLA-DPA1, HLA-DRB3 [SIGNOR]
- Class II MHC:Antigen: CHEBI:166824, CHEBI:53000, HLA-DQA2, HLA-DRB3 [SIGNOR]